Heart valve morphogenesis enabled by egr3 Drer
Organism: Danio rerio
Type: Gene Ontology causal activity model

Activities:
1. activity of egr3 [mutant phenotype: PMID 38748804]
   is causally upstream of or within heart valve morphogenesis [mutant phenotype: PMID 38748804]

Gene products: egr3